Reaction: (2R,3R)-dihydrokaempferol + 2-oxoglutarate + O2 = CO2 + kaempferol + succinate
Not balanced or not checked.
Compounds:
- (2R,3R)-dihydrokaempferol (MNXM1125; chebi:15401), C15H12O6, charge 0, SMILES O=C1C2=C(O)C=C(O)C=C2O[C@H](C2=CC=C(O)C=C2)[C@H]1O
- 2-oxoglutarate (MNXM1368744; chebi:16810), C5H4O5, charge -2, SMILES O=C([O-])CCC(=O)C(=O)[O-]
- O2 (MNXM735438; chebi:15379), O2, charge 0, SMILES O=O
- CO2 (MNXM13; chebi:16526), CO2, charge 0, SMILES O=C=O
- kaempferol (MNXM1672; chebi:58573), C15H9O6, charge -1, SMILES O=C1C([O-])=C(C2=CC=C(O)C=C2)OC2=C1C(O)=CC(O)=C2
- succinate (MNXM25; chebi:30031), C4H4O4, charge -2, SMILES O=C([O-])CCC(=O)[O-]

The same reaction in each source database:
- ModelSEED: O2 + 2-Oxoglutarate + Aromadendrin = CO2 + Succinate + Kaempferol

Names: RXN1F-93; reac_1210

Source identifiers: ModelSEED rxn31013
MetaNetX MNXR179577
